Pathway: 1,4-dihydroxy-2-naphthoate biosynthesis
Organism: Salmonella enteritidis PT4 (strain P125109)

Class: Quinol/quinone metabolism

Sub-pathway: 1,4-dihydroxy-2-naphthoate from chorismate
Step 2 of 7: 2-succinyl-5-enolpyruvyl-6-hydroxy-3-cyclohexene-1-carboxylate synthase, gene menD (SEN2291), UniProt B5R2Z0, EC 2.2.1.9
  isochorismate + 2-oxoglutarate + H(+) = 5-enolpyruvoyl-6-hydroxy-2-succinyl-cyclohex-3-ene-1-carboxylate + CO2 [RHEA:25593]
  Cofactors: Mg(2+), Mn(2+), thiamine diphosphate
  Evidence for the pathway: by sequence model
Step 3 of 7: 2-succinyl-6-hydroxy-2,4-cyclohexadiene-1-carboxylate synthase, gene menH (SEN2290), UniProt B5R2Y9, EC 4.2.99.20
  5-enolpyruvoyl-6-hydroxy-2-succinyl-cyclohex-3-ene-1-carboxylate = (1R,6R)-6-hydroxy-2-succinyl-cyclohexa-2,4-diene-1-carboxylate + pyruvate [RHEA:25597]
  Evidence for the pathway: by sequence model
Step 4 of 7: o-succinylbenzoate synthase, gene menC (SEN2288), UniProt B5R2Y7, EC 4.2.1.113
  (1R,6R)-6-hydroxy-2-succinyl-cyclohexa-2,4-diene-1-carboxylate = 2-succinylbenzoate + H2O [RHEA:10196]
  Cofactors: a divalent metal cation
  Function: Converts 2-succinyl-6-hydroxy-2,4-cyclohexadiene-1-carboxylate (SHCHC) to 2-succinylbenzoate (OSB).
  Evidence for the pathway: by sequence model
